# SO3627 regulon

Organism: Shewanella sediminis HAW-EB3
Source: RegPrecise 3
Regulator type: Transcription factor
Regulation mode: repressor
Size: 5 genes in 2 operons
Method: comparative genomics reconstruction; positions are relative to the first gene's start codon

Regulated operons:
- SO3627. Site: TTTTTGTGGTGTACCTCAAGAA at -96 (score 7). Genes: SO3627 (Ssed_4177): Transcriptional regulator, TetR family.
- SO3624-Ssed_4179-SO3622-SO3621. Site: TTCTTGAGGTACACCACAAAAA at -113 (score 7). Genes: SO3624 (Ssed_4178): Flavocytochrome c flavin subunit; Ssed_4179: Flavocytochrome c heme subunit; SO3622 (Ssed_4180): conserved domain protein; SO3621 (Ssed_4181): conserved hypothetical protein lipoprotein.

Regulator family: TetR
Regulator locus tag: Ssed_4177
Regulog: SO3627 - Shewanellaceae
